Left side:
- 2-hydroxyoctanoate: CHEBI:133514; formula C8H15O3, charge -1; SMILES CCCCCCC(O)C(=O)[O-]
- O2 [dioxygen]: CHEBI:15379; formula O2, charge 0; SMILES O=O
Right side:
- 2-oxooctanoate: CHEBI:176689; formula C8H13O3, charge -1; SMILES CCCCCCC(=O)C(=O)[O-]
- H2O2 [hydrogen peroxide]: CHEBI:16240; formula H2O2, charge 0; SMILES OO
Reaction SMILES (left to right): CCCCCCC(O)C(=O)[O-].O=O>>CCCCCCC(=O)C(=O)[O-].[H]OO[H]
Status: approved, chemically balanced.

Enzymes curated in Swiss-Prot (13 proteins, 9 organisms):
- Arabidopsis thaliana (Mouse-ear cress): GLO3, Peroxisomal (S)-2-hydroxyacid oxidase GLO3 (Q24JJ8; physiological direction left-to-right; experimental; PMID:24408912); GLO4, Peroxisomal (S)-2-hydroxyacid oxidase GLO4 (Q9LJH5; physiological direction left-to-right; experimental; PMID:24408912)
- Lacticaseibacillus rhamnosus (strain LMS2-1): HMPREF0539_2985, L-lactate oxidase (C2K1F0; experimental; PMID:34555022)
- Lactobacillus jensenii: F6H94_08130, L-lactate oxidase (A0A5N1I561; experimental; PMID:34555022)
- Lysinibacillus sphaericus (strain C3-41): Bsph_0911, L-lactate oxidase (B1HZY7; experimental; PMID:34555022)
- Talaromyces stipitatus (strain ATCC 10500 / CBS 375.48 / QM 6759 / NRRL 1006) (Penicillium stipitatum): TSTA_043820, L-lactate dehydrogenase (cytochrome) (B8MKR3; experimental; PMID:34555022)
- Bos taurus (Bovine): HAO2, 2-Hydroxyacid oxidase 2 (Q3ZBW2; physiological direction left-to-right; by similarity)
- Homo sapiens (Human): HAO2, 2-Hydroxyacid oxidase 2 (Q9NYQ3; physiological direction left-to-right; curator inference; PMID:10777549); HAO1, 2-Hydroxyacid oxidase 1 (Q9UJM8; physiological direction left-to-right; curator inference; PMID:10777549, PMID:18215067)
- Mus musculus (Mouse): Hao2, 2-Hydroxyacid oxidase 2 (Q9NYQ2; physiological direction left-to-right; curator inference; PMID:10777549); Hao1, 2-Hydroxyacid oxidase 1 (Q9WU19; physiological direction left-to-right; by similarity)
- Rattus norvegicus (Rat): Hao1, 2-Hydroxyacid oxidase 1 (B0BNF9; physiological direction left-to-right; by similarity); Hao2, 2-Hydroxyacid oxidase 2 (Q07523; physiological direction left-to-right; curator inference; PMID:15683236)

Literature: PMID:10777549, PMID:18215067, PMID:34555022, PMID:24408912

These participants make up RHEA:67940: 2-hydroxyoctanoate + O2 = 2-oxooctanoate + H2O2
Specific form of: a 2-hydroxy carboxylate + O2 = a 2-oxocarboxylate + H2O2 (RHEA:67936)
